Staurosporine
Canis lupus familiaris, Comparative Toxicogenomics Database, MeSH D019311

Effects on cell and tissue processes:
- Staurosporine results in increased apoptotic process, in Knee, Ligaments, Fibroblasts, Cells, Cultured (PMID 20980060)
